Equation: (2R)-2-O-(alpha-D-glucopyranosyl)-3-phospho-glycerate + H2O = (2R)-2-O-(alpha-D-glucopyranosyl)-glycerate + phosphate
Participants:
- (2R)-2-O-(alpha-D-glucopyranosyl)-3-phospho-glycerate [2-O-(α-D-glucopyranosyl)-3-O-phosphonato-D-glycerate(3−)]: CHEBI:62600; formula C9H14O12P, charge -3; SMILES O=C([O-])[C@@H](COP(=O)([O-])[O-])O[C@H]1O[C@H](CO)[C@@H](O)[C@H](O)[C@H]1O
- H2O [water]: CHEBI:15377; formula H2O, charge 0; SMILES O
- (2R)-2-O-(alpha-D-glucopyranosyl)-glycerate [2-O-(α-D-glucopyranosyl)-D-glycerate]: CHEBI:62510; formula C9H15O9, charge -1; SMILES O=C([O-])[C@@H](CO)O[C@H]1O[C@H](CO)[C@@H](O)[C@H](O)[C@H]1O
- phosphate [hydrogenphosphate]: CHEBI:43474; formula HO4P, charge -2; SMILES O=P([O-])([O-])O
Reaction SMILES (left to right): O=C([O-])[C@@H](COP(=O)([O-])[O-])O[C@H]1O[C@H](CO)[C@@H](O)[C@H](O)[C@H]1O.[H]O[H]>>O=C([O-])[C@@H](CO)O[C@H]1O[C@H](CO)[C@@H](O)[C@H](O)[C@H]1O.O=P([O-])([O-])O
Status: approved, chemically balanced.

Enzymes curated in Swiss-Prot (5 proteins, 5 organisms):
- Methanococcoides burtonii (strain DSM 6242 / NBRC 107633 / OCM 468 / ACE-M): gpgP (Q12XX5; experimental; PMID:16428406)
- Mycobacterium tuberculosis (strain ATCC 25618 / H37Rv): gpgP (P9WIC7; physiological direction left-to-right; experimental; PMID:22355692)
- Mycolicibacterium vanbaalenii (strain DSM 7251 / JCM 13017 / BCRC 16820 / KCTC 9966 / NRRL B-24157 / PYR-1) (Mycobacterium vanbaalenii): gpgP (A1TC01; experimental; PMID:22355692)
- Persephonella marina (strain DSM 14350 / EX-H1): gpgP (C0QRP9; experimental; PMID:17189358)
- Mycobacterium tuberculosis (strain CDC 1551 / Oshkosh): gpgP (P9WIC6; physiological direction left-to-right; by similarity)

Literature: PMID:22355692, PMID:16428406, PMID:17189358

Enzyme classification: EC 3.1.3.85, glucosyl-3-phosphoglycerate phosphatase
Cross-references: MetaCyc RXN-8852; KEGG R09664
Rhea entry RHEA:31343.
